RHEA:58336: a 4-hydroxynonen-1-ol + NADP(+) = a 4-hydroxynonenal + NADPH + H(+)

Left side:
- a 4-hydroxynonen-1-ol [4-hydroxynonenol]: CHEBI:142606; formula C9H18O2, charge 0; SMILES *O
- NADP(+) [NADP(3−)]: CHEBI:58349; formula C21H25N7O17P3, charge -3; SMILES NC(=O)c1ccc[n+]([C@@H]2O[C@H](COP(=O)([O-])OP(=O)([O-])OC[C@H]3O[C@@H](n4cnc5c(N)ncnc54)[C@H](OP(=O)([O-])[O-])[C@@H]3O)[C@@H](O)[C@H]2O)c1
Right side:
- a 4-hydroxynonenal [4-hydroxynonenal]: CHEBI:142593; formula C9H16O2, charge 0; SMILES *C=O
- NADPH [NADPH(4−)]: CHEBI:57783; formula C21H26N7O17P3, charge -4; SMILES NC(=O)C1=CN([C@@H]2O[C@H](COP(=O)([O-])OP(=O)([O-])OC[C@H]3O[C@@H](n4cnc5c(N)ncnc54)[C@H](OP(=O)([O-])[O-])[C@@H]3O)[C@@H](O)[C@H]2O)C=CC1
- H(+) [hydron]: CHEBI:15378; formula H, charge 1; SMILES [H+]
Reaction SMILES (left to right): *O.NC(=O)C1=CC=C[N+]([C@@H]2O[C@H](COP(=O)([O-])OP(=O)([O-])OC[C@H]3O[C@@H](N4C=NC5=C4N=CN=C5N)[C@H](OP(=O)([O-])[O-])[C@@H]3O)[C@@H](O)[C@H]2O)=C1>>*C([H])=O.NC(=O)C1=CN([C@@H]2O[C@H](COP(=O)([O-])OP(=O)([O-])OC[C@H]3O[C@@H](N4C=NC5=C4N=CN=C5N)[C@H](OP(=O)([O-])[O-])[C@@H]3O)[C@@H](O)[C@H]2O)C=CC1.[H+]
Status: approved, chemically balanced.
Gene Ontology function: GO:0008106 alcohol dehydrogenase (NADP+) activity
Specific form of: a medium-chain primary fatty alcohol + NADP(+) = a medium-chain fatty aldehyde + NADPH + H(+) (RHEA:58364)
General form of 1 reaction(s):
- (E)-4-hydroxynon-2-en-1-ol + NADP(+) = (E)-4-hydroxynon-2-enal + NADPH + H(+) (RHEA:58416)

Enzymes curated in Swiss-Prot (12 proteins, 7 organisms):
- Homo sapiens (Human): AKR1B10, Aldo-keto reductase family 1 member B10 (O60218; physiological direction right-to-left; experimental; PMID:19563777); AKR1A1, Aldo-keto reductase family 1 member A1 (P14550; experimental; PMID:10510318); AKR1B1, Aldo-keto reductase family 1 member B1 (P15121; experimental; PMID:21329684); RDH12, Retinol dehydrogenase 12 (Q96NR8; experimental; PMID:15865448)
- Bos taurus (Bovine): AKR1B1, Aldo-keto reductase family 1 member B1 (P16116; by similarity); RDH12, Retinol dehydrogenase 12 (P59837; by similarity)
- Drosophila melanogaster (Fruit fly): Ar1, Aldo-keto reductase 1B (M9PF61; by similarity)
- Mus musculus (Mouse): Akr1b1, Aldo-keto reductase family 1 member B1 (P45376; by similarity); Rdh12, Retinol dehydrogenase 12 (Q8BYK4; by similarity)
- Oryctolagus cuniculus (Rabbit): AKR1B1, Aldo-keto reductase family 1 member B1 (P15122; by similarity)
- Rattus norvegicus (Rat): Akr1b1, Aldo-keto reductase family 1 member B1 (P07943; by similarity)
- Sus scrofa (Pig): AKR1B1, Aldo-keto reductase family 1 member B1 (P80276; by similarity)

Literature: PMID:15865448, PMID:19563777
